Candidate Homo sapiens genes, from OCR of the figure and alias matching: LRP5, LRP6, NR1D1, DSN1, GOT2, PSRC1, STARD8, RGS19, BAIAP2, EHD1, FDPS, THAP7, ZFP64, RAB34, ARHGAP22, LGALS9, HSD3B7, MGAT1, DNA2, SRC, TXNDC16, DOLPP1, SLC39A14, ASPSCR1, USP36, TLE3, TAF6L, TRIM2, CMKLR1, MUSTN1, SEC61A1, ERGIC1
Candidate Mus musculus genes, from OCR of the figure and alias matching: Lrp5, Lrp6, Nr1d1, Dsn1, Got2, Psrc1, Stard8, Rgs19, Zfp777, Baiap2, Ehd1, Fdps, Thap7, Zfp64, Zfp473, Rab34, Arhgap22, Lgals9, Hsd3b7, Mgat1, Dna2, Src, Txndc16, Dolpp1, Slc39a14, Aspscr1, Usp36, Tle3, Taf6l, Trim2, Cmklr1, Mustn1, Sec61a1, Ergic1

Caption: Red ellipses represent genes whose expression levels are elevated in plaque macrophages from Mttp-inactivated vs. vehicle-treated animals (darker color indicates a greater differential expression ratio; see ). Yellow hexagons and blue edges represent the upstream signaling pathway based on the literature (the blunt-ended edge indicates inhibition of signaling), with green rectangles representing lipids (cholesterol: membrane cholesterol; lipoprotein: apoB-containing lipoprotein). Blue diamonds represent transcription factor binding site motifs. Gray edges connect the transcription factors to the downstream genes that possess corresponding binding site sequence matches.
Paper: Epigenome-Guided Analysis of the Transcriptome of Plaque Macrophages during Atherosclerosis Regression Reveals Activation of the Wnt Signaling Pathway. Stephen A. Ramsey, et al. PLoS Genet. 2014 Dec;10(12):e1004828. PMC4256277, F4
Pathway figure: Epigenome-Guided Analysis of the Transcriptome of Plaque Macrophages during Atherosclerosis Regression Reveals Activation of the Wnt Signaling Pathway
